validamycin A
Nilaparvata lugens, Comparative Toxicogenomics Database, MeSH C030790

Validamycin A results in increased expression of mRNA:
- ACACA, HSPA2 (PMID 27876748)

Effects on cell and tissue processes:
- ACACA protein affects the reaction [validamycin A results in increased heat acclimation] (PMID 27876748)
- HSPA2 protein affects the reaction [validamycin A results in increased heat acclimation] (PMID 27876748)
- validamycin A results in increased heat acclimation (PMID 27876748)
- ACACA protein affects the reaction [validamycin A results in increased oviposition] (PMID 27876748)
- validamycin A results in increased oviposition (PMID 27876748)
